COPS6: innate immunity interactions
Curated in InnateDB. Organism: Homo sapiens.

COPS6 physically associates with COPS5 (physical association). anti tag coimmunoprecipitation, epithelial cell, embryonic kidney cell line, PMID 21145461
COPS6 physically associates with CUL1 (physical association). anti tag coimmunoprecipitation, epithelial cell, embryonic kidney cell line, PMID 21145461
COPS6 physically associates with CUL2 (physical association). anti tag coimmunoprecipitation, epithelial cell, embryonic kidney cell line, PMID 21145461
COPS6 physically associates with CUL3 (physical association). anti tag coimmunoprecipitation, epithelial cell, embryonic kidney cell line, PMID 21145461
COPS6 physically associates with CUL4A (physical association). anti tag coimmunoprecipitation, epithelial cell, embryonic kidney cell line, PMID 21145461
COPS6 physically associates with CUL4B (physical association). anti tag coimmunoprecipitation, epithelial cell, embryonic kidney cell line, PMID 21145461
COPS6 physically associates with CUL5 (physical association). anti tag coimmunoprecipitation, epithelial cell, embryonic kidney cell line, PMID 21145461
EDN1 physically associates with COPS6 (physical association). two hybrid, PMID 16169070
NEDD8 physically associates with COPS6 (physical association). anti tag coimmunoprecipitation, epithelial cell, embryonic kidney cell line, PMID 21145461